Relations between molecules in a Homo sapiens pathway from NCI Pathway Interaction Database.
Pathway Commons derived these pairs by rule from the database's reactions. Any PMIDs belong to those reactions, and may not test the pair.

- sphingosine 1-phosphate affects RHOA [PMID 9831565, 9854026, 11094076, 11150298, 12588974, 12689593 and 9 more].
- AURKB changes the state of NCL [PMID 17215513]; NPM1 [PMID 15082766, 16565220, 16912078, 17215513, 17287340, 17446864 and 61 more]; SMC2, SMC4 [PMID 17356064].
- Each of BUB1, CENPA, PEBP1 changes the state of AURKB, BIRC5, CDCA8, INCENP [PMID 11516652, 11756469, 12419797, 12925766, 14667408, 15249581 and 4 more].
- Each of H3-3A, H3-3B changes the state of CBX5 [PMID 16222244, 16222246, 16687578].
- KIF20A changes the state of AURKB, BIRC5, CDCA8, INCENP [PMID 14605209, 15263015].
- KIF23 changes the state of RHOA [PMID 9831565, 11150298, 12689593, 15090462, 15304494, 15703400 and 3 more].
- RACGAP1 changes the state of RHOA [PMID 7479768, 7673236, 8021274, 8537347, 8649427, 9305890 and 71 more].
- AURKB controls phosphorylation of CENPA [PMID 11171370, 11756469, 14667408, 16916643, 17276342, 18243099 and 12 more]; DES [PMID 12686604, 23312004, 24275569, 24670416]; H3-3A, H3-3B [PMID 10464286, 11350965, 11856369, 12082625, 12789343, 12805238 and 21 more]; KIF23 [PMID 12689593, 15796717, 15854913, 16461284, 18220336, 18452278 and 18 more]; KIF2C [PMID 14960279, 15064354, 19632184, 20860994, 21712546, 22067460 and 9 more]; MYLK [PMID 15350530]; NCAPD2, NCAPG, NCAPH [PMID 17356064]; NDC80 [PMID 16565220, 17129782, 17129783, 19664994, 19691289, 20068231 and 29 more]; NSUN2 [PMID 17215513, 25233213]; RACGAP1 [PMID 12689593, 15796717, 15854913, 19555392, 20736484, 22251793 and 4 more]; STMN1 [PMID 16537398, 17199039]; VIM [PMID 11895474, 12458200, 12553669, 14722118, 14762106, 15676024 and 34 more].
- AURKC controls phosphorylation of H3-3A, H3-3B [PMID 11350965, 11856369, 12082625, 15316025, 16222244].
- Each of BIRC5, CDCA8 controls phosphorylation of CENPA [PMID 11756469, 14667408]; KIF23, RACGAP1 [PMID 12689593, 15796717, 15854913]; KIF2C [PMID 14960279, 15064354].
- INCENP controls phosphorylation of CENPA [PMID 11756469, 14667408]; H3-3A, H3-3B [PMID 11350965, 11856369, 12082625, 15316025, 16222244]; KIF23, RACGAP1 [PMID 12689593, 15796717, 15854913]; KIF2C [PMID 14960279, 15064354].
- Each of BUB1, CENPA, PEBP1 controls transport of AURKB, BIRC5, CDCA8, INCENP [PMID 11516652, 11756469, 12419797, 12925766, 14667408, 15249581 and 4 more].
- KIF20A controls transport of AURKB, BIRC5, CDCA8, INCENP [PMID 14605209, 15263015].
- Found in complexes with one another: AURKB, BIRC5, CDCA8, CUL3, INCENP, KLHL13, KLHL9 [PMID 11976319, 12925766, 14681455, 15260989, 16571674, 16764853 and 7 more].
- Found in complexes with one another: AURKB, BIRC5, CDCA8, EVI5, INCENP [PMID 16764853].
- Found in complexes with one another: AURKB, AURKC, INCENP.
- Found in complexes with one another: AURKB, BIRC5, RASA1 [PMID 11976319].
- Found in complexes with one another: AURKB, BIRC5, SGO1.
- Found in complexes with one another: AURKB, PPP1CC.
- Found in complexes with one another: AURKB, PPP2R5D.
- Found in complexes with one another: AURKB, PSMA3.
- Found in complexes with one another: AURKB, SEPTIN1.
- Found in complexes with one another: AURKB, TACC1.
- Found in complexes with one another: NCAPD2, NCAPG, NCAPH, SMC2, SMC4 [PMID 9789013, 10958694, 11136719, 11250156, 12589063, 14532007 and 7 more].
- Found in complexes with one another: NCL, NPM1, NSUN2 [PMID 12777385, 15607978].
- Found in complexes with one another: KIF23, RACGAP1 [PMID 11782313, 15009096, 16236794].

Genes (40): AURKB, AURKC, BIRC5, BUB1, CBX5, CDCA8, CENPA, CUL3, DES, EVI5, H3-3A, H3-3B, INCENP, KIF20A, KIF23, KIF2C, KLHL13, KLHL9, MYLK, NCAPD2, NCAPG, NCAPH, NCL, NDC80, NPM1, NSUN2, PEBP1, PPP1CC, PPP2R5D, PSMA3, RACGAP1, RASA1, RHOA, SEPTIN1, SGO1, SMC2, SMC4, STMN1, TACC1, VIM
Small molecules (1): sphingosine 1-phosphate

Pathway: Aurora B signaling